EC 2.8.2.18: cortisol sulfotransferase (BRENDA)

Protein:
- Bos taurus, Cavia porcellus, Gallus gallus, Meriones sp., Mesocricetus auratus, Rattus norvegicus [Federspeil 1981, Singer 1984, Singer 1985]
- Tan gerbil, four isozymes; Meriones sp. [Singer 1985]
- cornish rock chicken, two isozymes; Gallus gallus [Singer 1985]
- female Sprague-Dawley CD rats; Rattus norvegicus [Singer 1982, Singer 1979, Singer 1980, Federspeil 1981]
- guinea pig, male and female albinos, Hartley strain; Cavia porcellus, Cavia porcellus Hartley [Singer 1982]
- male CDR Fisher rats; Rattus norvegicus [Singer 1978]

Reaction and mechanism:
- 3'-phosphoadenylyl sulfate + cortisol = adenosine 3',5'-bisphosphate + cortisol 21-sulfate (mechanism); Rattus norvegicus [Singer 1980]

Natural substrates and products:
- involved in control of corticosteroid metabolism; Rattus norvegicus [Singer 1984]
- 3'-phosphoadenylylsulfate + cortisol -> adenosine 3',5'-bisphosphate + cortisol 21-sulfate; Rattus norvegicus, Cavia porcellus, Cavia porcellus Hartley, Bos taurus, Gallus gallus, Mesocricetus auratus, Meriones sp. [Singer 1978, Singer 1982, Singer 1979, Singer 1980, Federspeil 1981, Singer 1984, Singer 1985]

Substrates and products:
- sulfotransferase I is not as specific as sulfotransferase III; Rattus norvegicus [Singer 1979]
- 3'-phosphoadenylylsulfate + cortisol -> adenosine 3',5'-bisphosphate + cortisol 21-sulfate (i.e. PAPS, glucocorticoids are preferred substrates); Rattus norvegicus [Singer 1978, Singer 1980]
- 3'-phosphoadenylylsulfate + cortisol -> adenosine 3',5'-bisphosphate + cortisol 21-sulfate (no substrates are AMP, ADP, ATP or GTP); Cavia porcellus, Cavia porcellus Hartley [Singer 1982]
- 3'-phosphoadenylylsulfate + cortisol -> adenosine 3',5'-bisphosphate + cortisol 21-sulfate (requires 0.04 mM cortisol for maximal activity); Gallus gallus [Singer 1985]
- 3'-phosphoadenylylsulfate + cortisol -> adenosine 3',5'-bisphosphate + cortisol 21-sulfate (requires 0.5 mM cortisol for maximal activity); Mesocricetus auratus, Meriones sp. [Singer 1985]
- 3'-phosphoadenylylsulfate + dehydroepiandrosterone -> adenosine 3',5'-bisphosphate + ?; Rattus norvegicus [Singer 1978, Singer 1979]
- 3'-phosphoadenylylsulfate + deoxycorticosterone -> adenosine 3',5'-bisphosphate + ?; Rattus norvegicus [Singer 1979, Singer 1980]
- 3'-phosphoadenylylsulfate + estradiol-17beta -> adenosine 3',5'-bisphosphate + ?; Rattus norvegicus [Singer 1979, Singer 1980]
- 3'-phosphoadenylylsulfate + testosterone -> adenosine 3',5'-bisphosphate + ?; Rattus norvegicus [Singer 1979, Singer 1980]

Metals and ions:
- Ba2+ (5 mM); Rattus norvegicus [Singer 1978, Singer 1979, Singer 1980]
- Ba2+ (activation); Rattus norvegicus [Singer 1978, Singer 1979, Singer 1980]
- Ba2+ (in decreasing order of efficiency: Cr2+, Mg2+, Ba2+, Mn2+, Ni2+, Ca2+, Co2+); Rattus norvegicus [Singer 1980]
- Ba2+ (in decreasing order of efficiency: Cr2+, Mn2+, Co2+, Mg2+, Ni2+, Ca2+, Fe3+, Ba2+); Rattus norvegicus [Singer 1979]
- Ba2+ (in decreasing order of efficiency: Mn2+, Cr2+, Co2+, Mg2+, Ba2+, Ca2+, Ni2+); Rattus norvegicus [Singer 1978]
- Ba2+ (slight); Rattus norvegicus [Singer 1979]
- Ca2+ (5 mM); Rattus norvegicus [Singer 1978, Singer 1979, Singer 1980]
- Ca2+ (activation); Rattus norvegicus [Singer 1978, Singer 1979, Singer 1980]
- Ca2+ (in decreasing order of efficiency: Cr2+, Mg2+, Ba2+, Mn2+, Ni2+, Ca2+, Co2+); Rattus norvegicus [Singer 1980]
- Ca2+ (in decreasing order of efficiency: Cr2+, Mn2+, Co2+, Mg2+, Ni2+, Ca2+, Fe3+, Ba2+); Rattus norvegicus [Singer 1979]
- Ca2+ (in decreasing order of efficiency: Mn2+, Cr2+, Co2+, Mg2+, Ba2+, Ca2+, Ni2+); Rattus norvegicus [Singer 1978]
- Ca2+ (slight); Rattus norvegicus [Singer 1979]
- Co2+ (5 mM); Rattus norvegicus [Singer 1978, Singer 1979, Singer 1980]
- Co2+ (activation); Rattus norvegicus [Singer 1978, Singer 1979, Singer 1980]
- Co2+ (in decreasing order of efficiency: Cr2+, Mg2+, Ba2+, Mn2+, Ni2+, Ca2+, Co2+); Rattus norvegicus [Singer 1980]
- Co2+ (in decreasing order of efficiency: Cr2+, Mn2+, Co2+, Mg2+, Ni2+, Ca2+, Fe3+, Ba2+); Rattus norvegicus [Singer 1979]
- Co2+ (in decreasing order of efficiency: Mn2+, Cr2+, Co2+, Mg2+, Ba2+, Ca2+, Ni2+); Rattus norvegicus [Singer 1978]
- Cr2+ (5 mM); Rattus norvegicus [Singer 1978, Singer 1979, Singer 1980]
- Cr2+ (activation); Rattus norvegicus [Singer 1978, Singer 1979, Singer 1980]
- Cr2+ (in decreasing order of efficiency: Cr2+, Mg2+, Ba2+, Mn2+, Ni2+, Ca2+, Co2+); Rattus norvegicus [Singer 1980]
- Cr2+ (in decreasing order of efficiency: Cr2+, Mn2+, Co2+, Mg2+, Ni2+, Ca2+, Fe3+, Ba2+); Rattus norvegicus [Singer 1979]
- Cr2+ (in decreasing order of efficiency: Mn2+, Cr2+, Co2+, Mg2+, Ba2+, Ca2+, Ni2+); Rattus norvegicus [Singer 1978]
- Fe3+ (in decreasing order of efficiency: Cr2+, Mn2+, Co2+, Mg2+, Ni2+, Ca2+, Fe3+, Ba2+); Rattus norvegicus [Singer 1979]
- Fe3+ (not); Rattus norvegicus [Singer 1980]
- Fe3+ (slight activation, 5 mM); Rattus norvegicus [Singer 1979]
- Mg2+ (5 mM); Rattus norvegicus [Singer 1978, Singer 1979, Singer 1980]
- Mg2+ (activation); Rattus norvegicus [Singer 1978, Singer 1979, Singer 1980]
- Mg2+ (in decreasing order of efficiency: Cr2+, Mg2+, Ba2+, Mn2+, Ni2+, Ca2+, Co2+); Rattus norvegicus [Singer 1980]
- Mg2+ (in decreasing order of efficiency: Cr2+, Mn2+, Co2+, Mg2+, Ni2+, Ca2+, Fe3+, Ba2+); Rattus norvegicus [Singer 1979]
- Mg2+ (in decreasing order of efficiency: Mn2+, Cr2+, Co2+, Mg2+, Ba2+, Ca2+, Ni2+); Rattus norvegicus [Singer 1978]
- Mn2+ (5 mM); Rattus norvegicus [Singer 1978, Singer 1979, Singer 1980]
- Mn2+ (activation); Rattus norvegicus [Singer 1978, Singer 1979, Singer 1980]
- Mn2+ (in decreasing order of efficiency: Cr2+, Mg2+, Ba2+, Mn2+, Ni2+, Ca2+, Co2+); Rattus norvegicus [Singer 1980]
- Mn2+ (in decreasing order of efficiency: Cr2+, Mn2+, Co2+, Mg2+, Ni2+, Ca2+, Fe3+, Ba2+); Rattus norvegicus [Singer 1979]
- Mn2+ (in decreasing order of efficiency: Mn2+, Cr2+, Co2+, Mg2+, Ba2+, Ca2+, Ni2+); Rattus norvegicus [Singer 1978]
- Ni2+ (5 mM); Rattus norvegicus [Singer 1978, Singer 1979, Singer 1980]
- Ni2+ (activation); Rattus norvegicus [Singer 1978, Singer 1979, Singer 1980]
- Ni2+ (in decreasing order of efficiency: Cr2+, Mg2+, Ba2+, Mn2+, Ni2+, Ca2+, Co2+); Rattus norvegicus [Singer 1980]
- Ni2+ (in decreasing order of efficiency: Cr2+, Mn2+, Co2+, Mg2+, Ni2+, Ca2+, Fe3+, Ba2+); Rattus norvegicus [Singer 1979]
- Ni2+ (in decreasing order of efficiency: Mn2+, Cr2+, Co2+, Mg2+, Ba2+, Ca2+, Ni2+); Rattus norvegicus [Singer 1978]
- Ni2+ (slight); Rattus norvegicus [Singer 1979]

Activators (+):
- no activation by adenine nucleotides; Rattus norvegicus [Singer 1978]

Inhibitors (-):
- no inhibition by adenine nucleotides; Rattus norvegicus [Singer 1978]
- 3'-phosphoadenylylsulfate (inhibition above 0.33 mM); Gallus gallus [Singer 1985]
- adenosine 3',5'-bisphosphate (product inhibition); Rattus norvegicus [Singer 1980]
- Antibodies to sulfotransferase III (sulfotransferase I); Rattus norvegicus [Singer 1984]
- Cd2+ (5 mM, strong inhibition); Rattus norvegicus [Singer 1978, Singer 1979, Singer 1980]
- corticosterone (cortisol as substrate, strong); Rattus norvegicus [Singer 1979, Singer 1980]
- cortisol (inhibition above 0.08 mM); Gallus gallus [Singer 1985]
- Cortisol 21-sulfate (product inhibition); Rattus norvegicus [Singer 1980]
- cortisone (cortisol as substrate, weak, 0.012 mM); Rattus norvegicus [Singer 1980]
- dehydroepiandrosterone (cortisol as substrate; kinetics); Rattus norvegicus [Singer 1978]
- dehydroepiandrosterone (cortisol as substrate; strong); Rattus norvegicus [Singer 1979, Singer 1980]
- deoxycorticosterone (cortisol as substrate, strong); Rattus norvegicus [Singer 1979, Singer 1980]
- dexamethasone (cortisol as substrate; kinetics); Rattus norvegicus [Singer 1978]
- dexamethasone (cortisol as substrate; weak); Rattus norvegicus [Singer 1979, Singer 1980]
- diethylstilbestrol (cortisol as substrate); Rattus norvegicus [Singer 1978]
- diethylstilbestrol (cortisol as substrate; strong); Rattus norvegicus [Singer 1979, Singer 1980]
- estradiol-17beta (44% inhibition at 0.012 mM; cortisol as substrate); Rattus norvegicus [Singer 1980]
- estradiol-17beta (cortisol as substrate; strong); Rattus norvegicus [Singer 1979]
- progesterone (cortisol as substrate); Rattus norvegicus [Singer 1978]
- progesterone (cortisol as substrate; strong); Rattus norvegicus [Singer 1979, Singer 1980]
- testosterone (cortisol as substrate, strong); Rattus norvegicus [Singer 1979, Singer 1980]
- tetrahydrocortisol (cortisol as substrate); Rattus norvegicus [Singer 1979]
- tetrahydrocortisol (not); Rattus norvegicus [Singer 1980]
- Zn2+ (5 mM, strong inhibition); Rattus norvegicus [Singer 1978, Singer 1979, Singer 1980]

KM:
- 0.00628 mM for 3'-phosphoadenylylsulfate (pH 6.8, 37.5°C); Rattus norvegicus [Singer 1978]
- 0.00648 mM for cortisol (pH 6.8); Rattus norvegicus [Singer 1980]
- 0.00678 mM for 3'-phosphoadenylylsulfate (pH 6.8); Rattus norvegicus [Singer 1980]
- 0.00682 mM for cortisol (pH 6.8, 37.5°C); Rattus norvegicus [Singer 1978]
- 0.007 mM for 3'-phosphoadenylylsulfate (pH 6.8, sulfotransferase III); Rattus norvegicus [Singer 1984]
- 0.007 mM for cortisol (pH 6.8, sulfotransferase I and III); Rattus norvegicus [Singer 1979, Singer 1984]
- 0.007-0.02 mM for cortisol; Gallus gallus, Bos taurus [Singer 1984]
- 0.009-0.016 mM for cortisol (pH 6.8); Gallus gallus, Mesocricetus auratus, Meriones sp. [Singer 1985]
- 0.011 mM for 3'-phosphoadenylylsulfate (pH 6.8, sulfotransferase I); Rattus norvegicus [Singer 1979, Singer 1984]
- 0.06-0.087 mM for cortisol (pH 6.8, 37.5°C); Cavia porcellus [Singer 1982]
- 0.15-0.188 mM for 3'-phosphoadenylylsulfate; Cavia porcellus [Singer 1984]
- 0.15-0.188 mM for 3'-phosphoadenylylsulfate (pH 6.8, 37.5°C); Cavia porcellus [Singer 1982]

Specific activity:
- 0.00098 µmol/min/mg; Rattus norvegicus [Singer 1978]
- 0.012 µmol/min/mg (sulfotransferase I); Rattus norvegicus [Singer 1979]
- 0.016 µmol/min/mg; Rattus norvegicus [Singer 1980]

Localisation:
- cytosol; Rattus norvegicus, Cavia porcellus, Bos taurus, Gallus gallus, Mesocricetus auratus, Meriones sp. [Singer 1978, Singer 1982, Singer 1979, Singer 1980, Federspeil 1981, Singer 1984]

Source tissue:
- tissue distribution; Rattus norvegicus [Singer 1978]
- blood; Rattus norvegicus [Singer 1978]
- liver; Rattus norvegicus, Cavia porcellus, Bos taurus, Gallus gallus, Mesocricetus auratus, Meriones sp. [Singer 1978, Singer 1982, Singer 1979, Singer 1980, Federspeil 1981, Singer 1984, Singer 1985]

Subunits:
- dimer (2 * 30000, sulfotransferase III, SDS-PAGE); Rattus norvegicus [Singer 1984]
- hexamer (6 * 28000, sulfotransferase I, SDS-PAGE); Rattus norvegicus [Singer 1984]

Molecular weight:
- 105000 Da (gel filtration); Mesocricetus auratus [Singer 1985]
- 156000 Da (sulfotransferase I, sedimentation velocity experiments); Rattus norvegicus [Singer 1979]
- 160000 Da (sulfotransferase I); Rattus norvegicus [Singer 1984]
- 28000 Da (6 * 28000, sulfotransferase I, SDS-PAGE); Rattus norvegicus [Singer 1984]
- 30000 Da (2 * 30000, sulfotransferase III, SDS-PAGE); Rattus norvegicus [Singer 1984]
- 45700 Da (gel filtration, 2 enzyme species: 62100 Da and 45700 Da); Bos taurus [Federspeil 1981]
- 61500 Da (sulfotransferase III, gel filtration); Rattus norvegicus [Singer 1978]
- 62100 Da (gel filtration, 2 enzyme species: 62100 Da and 45700 Da); Bos taurus [Federspeil 1981]
- 65000 Da (sedimentation velocity experiments); Rattus norvegicus [Singer 1978]
- 68000 Da (gel filtration); Rattus norvegicus [Singer 1979]
- 98300 Da (gel filtration); Meriones sp. [Singer 1985]

pH optimum:
- pI: 6.5; Gallus gallus, Rattus norvegicus, Bos taurus, Mesocricetus auratus, Meriones sp. [Singer 1984]
- 5.9; Gallus gallus [Singer 1985]
- 6 (cortisol as substrate); Rattus norvegicus [Singer 1978, Singer 1979, Singer 1980, Singer 1984]
- 6.3; Meriones sp. [Singer 1985]
- 6.5 (sulfotransferase I); Bos taurus [Federspeil 1981]
- 6.7-6.9; Cavia porcellus [Singer 1982]
- 7.1; Mesocricetus auratus [Singer 1985]
- 7.4 (sulfotransferase II); Bos taurus [Federspeil 1981]

pH range:
- 5.3-6.8 (about half-maximal activity at pH 5.3 and pH 6.8); Rattus norvegicus [Singer 1979]
- 6-8.4 (about half-maximal activity at pH 6 and pH 8.4); Rattus norvegicus [Singer 1979]

Temperature optimum:
- 37.5 °C (assay at); Rattus norvegicus, Cavia porcellus [Singer 1978, Singer 1982]

pI:
- 6.5; Rattus norvegicus [Singer 1984]

Storage:
- -20°C, at least 3 months; Rattus norvegicus [Singer 1978]
- -20°C, at least 3 weeks; Rattus norvegicus [Singer 1980]
- -20°C, partially purified preparation, 1 week; Rattus norvegicus [Singer 1979]
- 0-4°C, in crude extracts, 3 days; Rattus norvegicus [Singer 1979, Singer 1980]

Purification:
- partial; Rattus norvegicus, Cavia porcellus [Singer 1978, Singer 1982, Singer 1979]
- partial, 2 sulfotransferases: I and II; Bos taurus [Federspeil 1981]
- sulfotransferase I; Rattus norvegicus [Singer 1984]
- sulfotransferase I, restricted to female rats; Rattus norvegicus [Singer 1979]
- sulfotransferase III; Rattus norvegicus [Singer 1978, Singer 1980]
- the use of frozen liver or cytosol stored on ice for more than 1-2 h reduces the yield of sulfotransferase I greatly; Rattus norvegicus [Singer 1984]

References:
[Singer 1978] Singer, S.S.; Gebhart, J.; Hess, E. Enzymatic sulfation of steroids. V. Partial purification and some properties of sulfotransferase III, the major glucocorticoid sulfotransferase of liver cytosol from male rats (1978), Can. J. Biochem., 56, 1028-1035.
[Singer 1982] Singer, S.S.; Brill, B. Enzymatic sulfation of steroids. XVII. The properties of the glucocorticoid sulfotransferase activity of guinea pig liver cytosol (1982), Biochim. Biophys. Acta, 712, 590-596.
[Singer 1979] Singer, S.S. Partial purification and some properties of rat liver sulfotransferase I, a glucocorticoid sulfotransferase usually restricted to female rats (1979), Arch. Biochem. Biophys., 196, 340-349.
[Singer 1980] Singer, S.S.; Bruns, L. Enzymatic sulfation of steroids. XI. The extensive purification and some properties of hepatic sulfotransferase III from female rats (1980), Can. J. Biochem., 58, 660-666.
[Federspeil 1981] Federspeil, M.J.; Singer, S.S. Enzymatic sulfation of steroids. XIV. The glucocorticoid sulfotransferases of Bos Taurus liver (1981), Comp. Biochem. Physiol. B, 69, 511-516.
[Singer 1984] Singer, S.S. Glucocorticoid sulphotransferases in rats and other animal species (1984), Biochem. Soc. Trans., 12, 35-39.
[Singer 1985] Singer, S.S.; Galaska, E.G.; Feeser, T.A.; Benak, R.L.; Ansel, A.Z.; Moloney, A. Enzymic sulfation of steroids. XIX. Cortisol sulfotransferase activity, glucocorticoid sulfotransferases, and tyrosine aminotransferase induction in chicken, gerbil, and hamster liver (1985), Can. J. Biochem. Cell Biol., 63, 23-32.